MIBiG BGC0000135: reveromycin A

Organism: Streptomyces sp. SN-593 (NCBI taxon 659352)
Biosynthetic class: PKS
Locus: AB568601.1
Annotation: completeness unknown, quality questionable.

Compounds
- reveromycin A: C36H52O11, 660.3510 Da; SMILES CCCCC1(CCC2(CCC(C)C(CC=C(C)C=CC(O)C(C)C=CC(O)=O)O2)OC1C=CC(C)=CC(O)=O)OC(=O)CCC(O)=O; bioactivity: antifungal, antiviral; database ids npatlas:NPA010078

Genes, in cluster order
- BAK64627.1 (302 aa, - strand): putative amidohydrolase
- BAK64628.1 (227 aa, - strand): hypothetical protein
- BAK64629.1 (341 aa, - strand): putative amidohydrolase
- BAK64630.1 (219 aa, + strand): putative transcriptional regulator. predicted role: regulatory
- revO (BAK64631.1; 433 aa, + strand): putative transporter. predicted role: transport
- revP (BAK64632.1; 224 aa, - strand): putative transcriptional regulator. predicted role: regulatory
- revQ (BAK64633.1; 277 aa, - strand): putative transcriptional regulator. predicted role: regulatory
- revR (BAK64634.1; 333 aa, - strand): putative 3-oxoacyl-ACP synthase. predicted role: biosynthetic, additional; domains fabH
- revS (BAK64635.1; 579 aa, - strand): putative CoA ligase. predicted role: biosynthetic, additional; domain order CAL_domain
- revT (BAK64636.1; 443 aa, - strand): putative CoA reductase carboxylase. predicted role: biosynthetic, additional; domain order PKS_ER
- revB (BAK64637.1; 5210 aa, + strand): polyketide synthase. predicted role: biosynthetic; domain order PKS_Docking_Nterm - PKS_KS(Modular-KS) - PKS_AT - PKS_KR - PKS_PP - PKS_KS(Modular-KS) - PKS_AT - PKS_DH - PKS_ER - PKS_KR - PKS_PP - PKS_KS(Modular-KS) - PKS_AT - PKS_KR - ACP
- revC (BAK64638.1; 3724 aa, + strand): polyketide synthase. predicted role: biosynthetic; domain order PKS_Docking_Nterm - PKS_KS(Modular-KS) - PKS_AT - PKS_DH - PKS_ER - PKS_KR - PKS_PP - PKS_KS(Modular-KS) - PKS_AT - PKS_KR - ACP - PKS_Docking_Cterm
- revE (BAK64639.1; 367 aa, + strand): putative dehydrogenase. predicted role: biosynthetic, additional; domain order PKS_ER
- revF (BAK64640.1; 483 aa, + strand): putative aldehyde dehydrogenase. predicted role: biosynthetic, additional; domains Aldedh
- revG (BAK64641.1; 273 aa, + strand): dihydroxy ketone synthase. predicted role: biosynthetic, additional; domain order PKS_KR
- revH (BAK64642.1; 507 aa, - strand): putative FAD dependent oxidoreductase. predicted role: biosynthetic, additional; domains Pyr_redox_2
- revI (BAK64643.1; 397 aa, - strand): putative monooxygenase. predicted role: biosynthetic, additional; domains p450
- revJ (BAK64644.1; 336 aa, - strand): spiroacetal synthase
- revK (BAK64645.1; 310 aa, + strand): putative malonyl transferase. predicted role: biosynthetic, additional; domain order PKS_AT
- revL (BAK64646.1; 357 aa, + strand): hypothetical protein. predicted role: biosynthetic, additional; domain order AMP-binding
- revM (BAK64647.1; 320 aa, + strand): putative quinone oxidoreductase. predicted role: biosynthetic, additional; domain order PKS_ER
- revN (BAK64648.1; 305 aa, + strand): putative thioesterase. predicted role: biosynthetic, additional; domains Peptidase_S9
- revA (BAK64649.1; 6284 aa, + strand): polyketide synthase. predicted role: biosynthetic; domain order PKS_KS(Hybrid-KS) - PKS_AT - PKS_PP - PKS_KS(Modular-KS) - PKS_AT - PKS_DH - PKS_KR - ACP - PKS_KS(Modular-KS) - PKS_AT - PKS_DH - PKS_KR - ACP - PKS_KS(Modular-KS) - PKS_AT - PKS_DH - PKS_KR - ACP - PKS_Docking_Cterm
- revD (BAK64650.1; 7030 aa, + strand): polyketide synthase. predicted role: biosynthetic; domain order PKS_KS(Modular-KS) - PKS_AT - PKS_DH - PKS_KR - PKS_PP - PKS_KS(Modular-KS) - PKS_AT - PKS_DH - PKS_KR - PKS_PP - PKS_KS(Modular-KS) - PKS_AT - PKS_KR - PKS_PP - PKS_KS(Modular-KS) - PKS_AT - PKS_DH - PKS_KR - PKS_PP - Thioesterase
- revU (BAK64651.1; 923 aa, + strand): putative transcriptional regulator. predicted role: regulatory
- BAK64652.1 (325 aa, - strand): hypothetical protein
- BAK64653.1 (563 aa, + strand): putative transporter. predicted role: transport
- BAK64654.1 (404 aa, + strand): putative transporter. predicted role: transport
- BAK64655.1 (390 aa, + strand): putative peptidase. predicted role: biosynthetic, additional
- BAK64656.1 (354 aa, + strand): putative oxidoreductase. predicted role: biosynthetic, additional
- BAK64657.1 (340 aa, + strand): putative dehydrogenase. predicted role: biosynthetic, additional; domains 2-Hacid_dh_C
- BAK64658.1 (297 aa, + strand): putative hydrolase
- BAK64659.1 (322 aa, + strand): hypothetical protein

References: PMID 21642985